A disintegrin and metalloproteinase with thrombospondin motifs 10 (gene ADAMTS10, UniProt Q9H324, HMDBP13389); also called ADAM-TS 10, ADAM-TS10, ADAMTS-10

Organism: Homo sapiens
EC: 3.4.24.-
Specific function: Metalloprotease that participate in microfibrils assembly. Microfibrils are extracellular matrix components occurring independently or along with elastin in the formation of elastic tissues.
Domains: PLAC (PF08686), TSP_1 (PF00090), ADAM_spacer1 (PF05986), Pep_M12B_propep (PF01562), Reprolysin (PF01421), ADAM_CR_2 (PF17771)

Associated metabolites:
Elastin

Gene Ontology:
Biological process: extracellular matrix organization
Cellular component: microfibril; collagen-containing extracellular matrix; extracellular matrix; extracellular region
Molecular function: metalloendopeptidase activity; metal ion binding

References:
PMID 15057824, PMID 15355968, PMID 15368195, PMID 21402694, PMID 18567016